Oliveira2022 - GSM Model of the Xylella fastidiosa’s_iMS508 (BioModels MODEL2205020002): Aminoacyl-tRNA biosynthesis
Organism: Xylella fastidiosa
20 reactions and 22 genes.

1. ATP+L-Isoleucine+tRNA(Ile)=>AMP+Diphosphate+L-Isoleucyl-tRNA(Ile), EC 6.1.1.5
   L-Isoleucine + ATP + tRNA(Ile) → Diphosphate + L-Isoleucyl-tRNA(Ile) + AMP  (cytoplasmic)
   Genes: B9J09_RS02965
   KEGG R03656

2. ATP+L-Tryptophan+tRNA(Trp)=>AMP+Diphosphate+L-Tryptophanyl-tRNA(Trp), EC 6.1.1.2
   L-Tryptophan + tRNA(Trp) + ATP → Diphosphate + AMP + L-Tryptophanyl-tRNA(Trp)  (cytoplasmic)
   Genes: B9J09_RS01875
   KEGG R03664

3. tRNA(Asp)+L-Aspartate+ATP=>L-Aspartyl-tRNA(Asp)+Diphosphate+AMP, EC 6.1.1.12, 6.1.1.23
   tRNA(Asp) + L-Aspartate + ATP → L-Aspartyl-tRNA(Asp) + Diphosphate + AMP  (cytoplasmic)
   Genes: B9J09_RS05670
   KEGG R05577

4. ATP+L-Tyrosine+tRNA(Tyr)=>AMP+Diphosphate+L-Tyrosyl-tRNA(Tyr), EC 6.1.1.1
   tRNA(Tyr) + ATP + L-Tyrosine → Diphosphate + AMP + L-Tyrosyl-tRNA(Tyr)  (cytoplasmic)
   Genes: B9J09_RS00720
   KEGG R02918

5. ATP+L-Serine+tRNA(Ser)=>AMP+Diphosphate+L-Seryl-tRNA(Ser), EC 6.1.1.11
   L-Serine + tRNA(Ser) + ATP → Diphosphate + AMP + L-Seryl-tRNA(Ser)  (cytoplasmic)
   Genes: serS
   KEGG R03662

6. ATP+L-Asparagine+tRNA(Asn)=>AMP+Diphosphate+L-Asparaginyl-tRNA(Asn), EC 6.1.1.22
   tRNA(Asn) + L-Asparagine + ATP → Diphosphate + L-Asparaginyl-tRNA(Asn) + AMP  (cytoplasmic)
   Genes: B9J09_RS10945
   KEGG R03648

7. ATP+L-Methionine+tRNA(Met)=>AMP+Diphosphate+L-Methionyl-tRNA, EC 6.1.1.10
   tRNA(Met) + L-Methionine + ATP → Diphosphate + AMP + L-Methionyl-tRNA  (cytoplasmic)
   Genes: B9J09_RS02155
   KEGG R03659

8. ATP+L-Valine+tRNA(Val)=>AMP+Diphosphate+L-Valyl-tRNA(Val), EC 6.1.1.9
   tRNA(Val) + L-Valine + ATP → Diphosphate + L-Valyl-tRNA(Val) + AMP  (cytoplasmic)
   Genes: B9J09_RS00560
   KEGG R03665

9. ATP+Glycine+tRNA(Gly)=>AMP+Diphosphate+Glycyl-tRNA(Gly), EC 6.1.1.14
   Glycine + tRNA(Gly) + ATP → Diphosphate + Glycyl-tRNA(Gly) + AMP  (cytoplasmic)
   Genes: B9J09_RS04875 and B9J09_RS04870
   KEGG R03654

10. ATP+L-Phenylalanine+tRNA(Phe)=>AMP+Diphosphate+L-Phenylalanyl-tRNA(Phe), EC 6.1.1.20
   L-Phenylalanine + ATP + tRNA(Phe) → Diphosphate + AMP + L-Phenylalanyl-tRNA(Phe)  (cytoplasmic)
   Genes: B9J09_RS10745 and B9J09_RS10750
   KEGG R03660

11. ATP+L-Threonine+tRNA(Thr)=>AMP+Diphosphate+L-Threonyl-tRNA(Thr), EC 6.1.1.3
   L-Threonine + tRNA(Thr) + ATP → Diphosphate + AMP + L-Threonyl-tRNA(Thr)  (cytoplasmic)
   Genes: thrS
   KEGG R03663

12. ATP+L-Glutamine+tRNA(Gln)=>AMP+Diphosphate+Glutaminyl-tRNA, EC 6.1.1.18
   L-Glutamine + ATP + tRNA(Gln) → Glutaminyl-tRNA + Diphosphate + AMP  (cytoplasmic)
   Genes: B9J09_RS08040
   KEGG R03652

13. ATP+L-Leucine+tRNA(Leu)=>AMP+Diphosphate+L-Leucyl-tRNA, EC 6.1.1.4
   L-Leucine + ATP + tRNA(Leu) → Diphosphate + AMP + L-Leucyl-tRNA  (cytoplasmic)
   Genes: B9J09_RS04030
   KEGG R03657

14. ATP+L-Arginine+tRNA(Arg)=>AMP+Diphosphate+L-Arginyl-tRNA(Arg), EC 6.1.1.19
   ATP + L-Arginine + tRNA(Arg) → Diphosphate + L-Arginyl-tRNA(Arg) + AMP  (cytoplasmic)
   Genes: argS
   KEGG R03646

15. tRNA(Glu)+L-Glutamate+ATP=>L-Glutamyl-tRNA(Glu)+Diphosphate+AMP, EC 6.1.1.17, 6.1.1.24
   ATP + tRNA(Glu) + L-Glutamate → Diphosphate + L-Glutamyl-tRNA(Glu) + AMP  (cytoplasmic)
   Genes: B9J09_RS10390
   KEGG R05578

16. ATP+L-Lysine+tRNA(Lys)=>AMP+Diphosphate+L-Lysyl-tRNA, EC 6.1.1.6
   L-Lysine + tRNA(Lys) + ATP → L-Lysyl-tRNA + Diphosphate + AMP  (cytoplasmic)
   Genes: B9J09_RS09135
   KEGG R03658

17. ATP+L-Cysteine+tRNA(Cys)=>AMP+Diphosphate+L-Cysteinyl-tRNA(Cys), EC 6.1.1.16
   L-Cysteine + tRNA(Cys) + ATP → Diphosphate + L-Cysteinyl-tRNA(Cys) + AMP  (cytoplasmic)
   Genes: B9J09_RS09625
   KEGG R03650

18. ATP+L-Proline+tRNA(Pro)=>AMP+Diphosphate+L-Prolyl-tRNA(Pro), EC 6.1.1.15
   tRNA(Pro) + ATP + L-Proline → Diphosphate + AMP + L-Prolyl-tRNA(Pro)  (cytoplasmic)
   Genes: B9J09_RS01940
   KEGG R03661

19. ATP+L-Alanine+tRNA(Ala)=>AMP+Diphosphate+L-Alanyl-tRNA, EC 6.1.1.7
   L-Alanine + tRNA(Ala) + ATP → L-Alanyl-tRNA + Diphosphate + AMP  (cytoplasmic)
   Genes: B9J09_RS00520
   KEGG R03038

20. ATP+L-Histidine+tRNA(His)=>AMP+Diphosphate+L-Histidyl-tRNA(His), EC 6.1.1.21
   L-Histidine + tRNA(His) + ATP → Diphosphate + L-Histidyl-tRNA(His) + AMP  (cytoplasmic)
   Genes: B9J09_RS03810
   KEGG R03655

Genes: B9J09_RS02965, B9J09_RS01875, B9J09_RS05670, B9J09_RS00720, serS, B9J09_RS10945, B9J09_RS02155, B9J09_RS00560, B9J09_RS04875, B9J09_RS04870, B9J09_RS10745, B9J09_RS10750, thrS, B9J09_RS08040, B9J09_RS04030, argS, B9J09_RS10390, B9J09_RS09135, B9J09_RS09625, B9J09_RS01940, B9J09_RS00520, B9J09_RS03810